# hsa-miR-873-5p

Organism: Homo sapiens
Source: DIANA-TarBase

Experimentally supported targets (180):
ABCC8, ABL2, ACP1, ADCY8, ADIPOR1, AHNAK, ALDH3A2, ANPEP, APEX1, ARGLU1, ARIH1, ATF4, ATIC, ATP9A, AXL, BACH1, BAZ2A, BBS5, BEX3, C1orf198, C2CD3, CAST, CAVIN1, CCAR1, CCT7,
CDH13, CDK13, CDS2, CEBPD, CETP, CHAC1, CHCHD2, CKAP5, CLK3, CMTR2, COL6A3, COLGALT1, COPB2, CPNE8, CSRNP3, CTDSP1, CTSA, CTSB, DICER1, DNALI1, ENTPD4, EPS8, FAM120C, FAM135A, FEM1C,
FLNB, GALNT15, GCH1, GJA1, GPI, GSR, GYS1, H4C8, HIPK1, HIVEP2, HK2, HLA-A, IER3, IFT122, IL33R, IP6K1, IPMK, JOSD1, JUP, KIF1B, KLHL28, LAMC1, LARS1, LIF, LITAF,
LPAR1, LRRFIP1, MARCKS, MBNL2, MCM3, MCM5, MFAP2, MT1X, MYEF2, NBEAL2, NCEH1, NCOA3, NECAP1, NEUROD1, NF1, NFE2L2, NIBAN2, NOTCH2, NPLOC4, NUP160, ODF2, OGDH, OGT, OSBPL5, OXA1L,
P3H4, PALM2AKAP2, PDP2, PDZD8, PGAP2, PITPNB, PLEKHH1, PNRC2, POGZ, PPARA, PPP2R1B, PRKDC, PRPF8, PRRC1, PSAP, PTPN1, PTX3, PXDN, RAB3B, RAD1, RALGAPA1, RAPGEF5, RBM4, REEP5, RGS4,
RP11-20I23.1, RPL3, RPL37A, RPLP2, S100A16, SCYL1, SEMA4C, SEMA7A, SIAH1, SLC12A8, SLC20A1, SMNDC1, SNX12, SNX6, SP3, SPAG9, SPRY4, SPTBN1, SRPRA, SSH1, STAT3, STK38, SYNCRIP, TAOK3, TBCE,
TIMP1, TIMP2, TK1, TLNRD1, TM9SF1, TMED10, TMEM179B, TMEM259, TNFRSF1B, TNRC6B, TP53BP1, TRAF3, TRPM5, TTLL4, UBALD2, UGGT1, ULK1, USF3, UVSSA, VAMP2, VCP, VEGFA, VPS54, WBP1L, WBP2,
YBX3, YIPF6, ZDHHC20, ZDHHC5, ZNF518A
